Candidate Homo sapiens genes, from OCR of the figure and alias matching: MLKL, TH, IRF3, TNF

Caption: Mechanism of STING-mediated necroptosis regulation. RIPK1 and RIPK3 are essential kinases that modulate necroptosis, forming a functional amyloid signalosome complex that mediates the phosphorylation of MLKL. Phosphorylated MLKL induces membrane lysis and necroptosis. Activation of the STING pathway triggers the production of type I IFNs and TNF, initiating necroptosis through the RIPK1/RIPK3/MLKL signaling cascade. Necroptosis leads to cell membrane disruption and the release of intracellular contents, including DAMPs, which further activate the STING pathway, establishing a positive feedback loop. This intricate mechanism highlights the role of STING in regulating necroptosis and inflammation
Paper: Crosstalk Between Cell Death and the cGAS-STING Pathway in Sepsis-Associated Acute Lung Injury. Xuelin Li, et al. J Inflamm Res. 2025;18(NA). PMC12484108, F4
Pathway figure: STING-mediated necroptosis regulation
